Reaction catalysed:
- 2-[(3S)-amino-3-carboxypropyl]-L-histidyl-[translation elongation factor 2] + 4 S-adenosyl-L-methionine = diphthine methyl ester-[translation elongation factor 2] + 4 S-adenosyl-L-homocysteine + 3 H(+)
Rhea reactions: 2-[(3S)-amino-3-carboxypropyl]-L-histidyl-[translation elongation factor 2] + 4 S-adenosyl-L-methionine = diphthine methyl ester-[translation elongation factor 2] + 4 S-adenosyl-L-homocysteine + 3 H(+) (RHEA:42652)
Pathways recorded on its proteins:
- Protein modification; peptidyl-diphthamide biosynthesis (18)

Swiss-Prot proteins (18 in 17 organisms):
- Arabidopsis thaliana (Mouse-ear cress): At4g31790 (O81769)
- Aspergillus fumigatus (strain ATCC MYA-4609 / CBS 101355 / FGSC A1100 / Af293) (Neosartorya fumigata): dph5 (Q6MY91)
- Aspergillus nidulans (strain FGSC A4 / ATCC 38163 / CBS 112.46 / NRRL 194 / M139) (Emericella nidulans): dph5 (Q5BFG0)
- Bos taurus (Bovine): DPH5 (Q5E982)
- Candida albicans (strain SC5314 / ATCC MYA-2876) (Yeast): DPH5 (Q59NX9), CAALFM_C503700CA (P0CU37)
- Candida glabrata (strain ATCC 2001 / BCRC 20586 / JCM 3761 / NBRC 0622 / NRRL Y-65 / CBS 138) (Yeast) (Nakaseomyces glabratus): DPH5 (Q6FXK9)
- Debaryomyces hansenii (strain ATCC 36239 / CBS 767 / BCRC 21394 / JCM 1990 / NBRC 0083 / IGC 2968) (Yeast) (Torulaspora hansenii): DPH5 (Q6BN80)
- Dictyostelium discoideum (Social amoeba): dph5 (Q75JG8)
- Eremothecium gossypii (strain ATCC 10895 / CBS 109.51 / FGSC 9923 / NRRL Y-1056) (Yeast) (Ashbya gossypii): DPH5 (Q754E7)
- Gibberella zeae (strain ATCC MYA-4620 / CBS 123657 / FGSC 9075 / NRRL 31084 / PH-1) (Wheat head blight fungus) (Fusarium graminearum): DPH5 (Q4HZI0)
- Homo sapiens (Human): DPH5 (Q9H2P9)
- Kluyveromyces lactis (strain ATCC 8585 / CBS 2359 / DSM 70799 / NBRC 1267 / NRRL Y-1140 / WM37) (Yeast) (Candida sphaerica): DPH5 (Q6CIZ1)
- Mus musculus (Mouse): Dph5 (Q9CWQ0)
- Neurospora crassa (strain ATCC 24698 / 74-OR23-1A / CBS 708.71 / DSM 1257 / FGSC 987): dph-5 (Q7S949)
- Saccharomyces cerevisiae (strain ATCC 204508 / S288c) (Baker's yeast): DPH5 (P32469)
- Schizosaccharomyces pombe (strain 972 / ATCC 24843) (Fission yeast): dph5 (O74898)
- Yarrowia lipolytica (strain CLIB 122 / E 150) (Yeast) (Candida lipolytica): DPH5 (Q6C1E0)

This is EC 2.1.1.314, diphthine methyl ester synthase.
Other names: diphthine methyltransferase
Class: Transferases (EC 2.-.-.-) > Transferring one-carbon groups (EC 2.1.-.-) > Methyltransferases (EC 2.1.1.-)
Comments:
- This eukaryotic enzyme is part of the biosynthetic pathway of diphthamide.
- Different from the archaeal enzyme, which performs only 3 methylations, producing diphthine (cf. EC 2.1.1.98).
- The relevant histidine of elongation factor 2 is His(715) in mammals and His(699) in yeast.
